JAKSTATwithSOCSfeedback (Virtual Cell model, repository virtualcell/vcdb)

A model of cytokine induced JAK-STAT pathway with induced negative feedback regulation by SOCS. STAT module is from my well-characterised models. Receptor and JAK activation and inactivation schemes very closely resemble the published model on the JAK-STAT pathway (FEBS letters 2003). SOCS induced, proteasome mediated degradation of JAK is also included to give near-perfect adaptation.

Compartments: nuc; extraCellular; cytosol; pm; nm

Species
- stat3 [cytosol]: symbol stat_cytosol; initial 1
- tyrosine phosphorylated stat3 [cytosol]: symbol Pstat_cytosol; initial 0
- tyrosine phosphorylated stat3 [nuc]: symbol Pstat_nuc; initial 0
- stat3 [nuc]: symbol stat_nuc; initial 0
- stat3 phosphatase: symbol statPhosphatase_nuc; in nuc; initial 0.05
- RJ_pm [pm]: initial 30
- RJctk_pm [pm]: initial 0
- RJa_pm [pm]: initial 0
- RJa_SOCS_pm [pm]: initial 0
- ctk_extraCellular [extraCellular]: initial 0
- SOCS_cytosol [cytosol]: initial 0
- SHP_cytosol [cytosol]: initial 0.05
- RJa_SHP_pm [pm]: initial 0
- SOCS_mRNA_nuc [nuc]: initial 0
- SOCS_mRNA_cytosol [cytosol]: initial 0
- RJctk2_pm [pm]: initial 0
- tyrPstat3 dimer [nuc]: symbol PstatDimer_nuc; initial 0
- tyrPstat3 dimer [cytosol]: symbol PstatDimer_cytosol; initial 0

Reactions
1. SOCStranscription: (nothing) => SOCS_mRNA_nuc [nuc]
   modifier: tyrPstat3 dimer [nuc] (raises the rate)
   rate = (vTranscription * (PstatDimer_nuc ^ 2.0) / ((Ktf ^ 2.0) + (PstatDimer_nuc ^ 2.0)))
   with Ktf = 2 uM, vTranscription = 0.0002 uM.s-1
   in nuc
2. statDephosphorylation: tyrosine phosphorylated stat3 [nuc] <=> stat3 [nuc]
   modifier: stat3 phosphatase (raises the rate)
   rate = (Kcat_dephos * statPhosphatase_nuc * Pstat_nuc / (Km_dephos + Pstat_nuc))
   with Kcat_dephos = 1 s-1, Km_dephos = 2 uM
   in nuc
3. SOCSbinding: RJa_pm [pm] + SOCS_cytosol [cytosol] <=> RJa_SOCS_pm [pm]
   rate = (((Kf * RJa_pm) * SOCS_cytosol) - (Kr * RJa_SOCS_pm))
   with Kf = 0.6 s-1.uM-1, Kr = 0.002 s-1
   in pm
4. RJa_SOCSdegradation: RJa_SOCS_pm [pm] => (nothing)
   rate = (kRJSOCSdegrad * RJa_SOCS_pm)
   with kRJSOCSdegrad = 0.0002 s-1
   in pm
5. STATphosphorylation: stat3 [cytosol] <=> tyrosine phosphorylated stat3 [cytosol]
   modifier: RJa_pm [pm]
   rate = ((Vmax * stat_cytosol) / (Km + stat_cytosol))
   with Km = 1 uM, Vmax = (KcatRJa * RJa_pm) molecules.um-2.s-1, KcatRJa = 1 s-1
   in pm
6. SOCStranslation: (nothing) => SOCS_cytosol [cytosol]
   modifier: SOCS_mRNA_cytosol [cytosol] (raises the rate)
   rate = (kTranslation * SOCS_mRNA_cytosol)
   with kTranslation = 0.0005 s-1
   in cytosol
7. SOCSdegradation: SOCS_cytosol [cytosol] => (nothing)
   rate = (SOCS_cytosol * kSOCSdegrad)
   with kSOCSdegrad = 0.0001 s-1
   in cytosol
8. RjakDephosphorylation: RJa_SHP_pm [pm] <=> SHP_cytosol [cytosol] + RJctk2_pm [pm]
   rate = (kcatSHP * RJa_SHP_pm)
   with kcatSHP = 0.001 s-1
   in pm
9. RJdimerisation: 2 RJctk_pm [pm] <=> RJctk2_pm [pm]
   rate = ((Kf * pow(RJctk_pm,2.0)) - (Kr * RJctk2_pm))
   with Kf = 20 um2.s-1.molecules-1, Kr = 0.1 s-1
   in pm
10. SOCSmRNAdegradation: SOCS_mRNA_cytosol [cytosol] => (nothing)
   rate = (SOCS_mRNA_cytosol * kRNAdegrad)
   with kRNAdegrad = 0.0005 s-1
   in cytosol
11. ctkBinding: ctk_extraCellular [extraCellular] + RJ_pm [pm] <=> RJctk_pm [pm]
   rate = (((Kf * ctk_extraCellular) * RJ_pm) - (Kr * RJctk_pm))
   with Kf = 0.6 s-1.uM-1, Kr = 0.002 s-1
   in pm
12. PstatDimerisationSol: 2 tyrosine phosphorylated stat3 [cytosol] <=> tyrPstat3 dimer [cytosol]
   rate = ((Kf_PstatDimerisation * pow(Pstat_cytosol,2.0)) - (Kr_Pstat_dimerisation * PstatDimer_cytosol))
   with Kf_PstatDimerisation = 0.6 s-1.uM-1, Kr_Pstat_dimerisation = 0.03 s-1
   in cytosol
13. RjakActivation: RJctk2_pm [pm] <=> RJa_pm [pm]
   rate = (kRJact * RJctk2_pm)
   with kRJact = 0.004 s-1
   in pm
14. SHPbinding: SHP_cytosol [cytosol] + RJa_pm [pm] <=> RJa_SHP_pm [pm]
   rate = (((Kf * SHP_cytosol) * RJa_pm) - (Kr * RJa_SHP_pm))
   with Kf = 0.6 s-1.uM-1, Kr = 0.01 s-1
   in pm
15. PstatDimerisationNuc: 2 tyrosine phosphorylated stat3 [nuc] <=> tyrPstat3 dimer [nuc]
   rate = ((Kf_PstatDimerisation * pow(Pstat_nuc,2.0)) - (Kr_Pstat_dimerisation * PstatDimer_nuc))
   with Kf_PstatDimerisation = 0.6 s-1.uM-1, Kr_Pstat_dimerisation = 0.03 s-1
   in nuc
16. PstatDimer_ import: tyrPstat3 dimer [cytosol] <=> tyrPstat3 dimer [nuc]
   rate = (PstatDimer_impMax * PstatDimer_cytosol / (Kpsd_imp + PstatDimer_cytosol))
   with Kpsd_imp = 0.3 uM, PstatDimer_impMax = 0.045 uM.um.s-1
   in nm
17. stat_import: stat3 [cytosol] <=> stat3 [nuc]
   rate = (stat_impMax * stat_cytosol / (Ks_imp + stat_cytosol))
   with stat_impMax = 0.003 uM.um.s-1, Ks_imp = 3 uM
   in nm
18. mRNAexport: SOCS_mRNA_cytosol [cytosol] <=> SOCS_mRNA_nuc [nuc]
   rate = - (SOCS_mRNA_nuc * kRNAexp)
   with kRNAexp = 0.01 um.s-1
   in nm
19. stat_export: stat3 [cytosol] <=> stat3 [nuc]
   rate = (stat_expMax * stat_nuc / (Ks_exp + stat_nuc))
   with stat_expMax = -0.06 uM.um.s-1, Ks_exp = 0.6 uM
   in nm